Curated lipid reactions of one Homo sapiens enzyme (SwissLipids):

1. 1-hexadecanoyl-sn-glycero-3-phosphocholine + H2O => sn-glycerol 3-phosphate + hexadecanoate + H+ (RHEA:40436)
2. 1-(5Z,8Z,11Z,14Z-eicosatetraenoyl)-sn-glycero-3-phosphocholine + H2O => H+ + choline alfoscerate + (5Z,8Z,11Z,14Z)-eicosatetraenoate (RHEA:40832)
3. H2O + 2-(5Z,8Z,11Z,14Z-eicosatetraenoyl)-sn-glycero-3-phosphocholine => (5Z,8Z,11Z,14Z)-eicosatetraenoate + H+ + choline alfoscerate (RHEA:40828)
4. 1-hexadecanoyl-2-(5Z,8Z,11Z,14Z-eicosatetraenoyl)-sn-glycero-3-phosphocholine + H2O => 1-hexadecanoyl-sn-glycero-3-phosphocholine + H+ + (5Z,8Z,11Z,14Z)-eicosatetraenoate (RHEA:40428)
5. 1',3'-bis[1,2-di-(9Z-octadecenoyl)-sn-glycero-3-phospho]-glycerol + H2O => (9Z)-octadecenoate + H+ + 1'-[1,2-di-(9Z-octadecenoyl)-sn-glycero-3-phospho]-3'-[1-(9Z-octadecenoyl)-sn-glycero-3-phospho]-glycerol (RHEA:40464)
6. 1'-[1,2-di-(9Z-octadecenoyl)-sn-glycero-3-phospho]-3'-[1-(9Z-octadecenoyl)-sn-glycero-3-phospho]-glycerol + H2O => H+ + (9Z)-octadecenoate + 1',3'-bis-[1-(9Z-octadecenoyl)-sn-glycero-3-phospho]-glycerol (RHEA:40468)

Name of this entry: PLA2G6 (85/88 kDa calcium-independent phospholipase A2, O60733), Homo sapiens.